Variant: DPM3 deficiency
KEGG variant 54344v1, Homo sapiens
Type: Loss of function
Gene: DPM3  dolichyl-phosphate mannosyltransferase subunit 3, regulatory

[Variations]
* mutations; OmimVar: 605951

[Networks]
* N-Glycan biosynthesis (nt06015)

[Diseases]
* Congenital disorders of glycosylation type I (H00118)

[References]
* Lefeber DJ et al. Deficiency of Dol-P-Man synthase subunit DPM3 bridges the congenital disorders of glycosylation with the dystroglycanopathies. Am J Hum Genet 85:76-86 (2009) doi:10.1016/j.ajhg.2009.06.006
